Organism: Salmonella gallinarum (strain 287/91 / NCTC 13346)

Sub-pathway: CTP from UDP
Step 2 of 2: CTP synthase, gene pyrG (SG2857), UniProt B5RDS6, EC 6.3.4.2
  UTP + L-glutamine + ATP + H2O = CTP + L-glutamate + ADP + phosphate + 2 H(+) [RHEA:26426]
  L-glutamine + H2O = L-glutamate + NH4(+) [RHEA:15889]
  UTP + NH4(+) + ATP = CTP + ADP + phosphate + 2 H(+) [RHEA:16597]
  Regulation: Allosterically activated by GTP, when glutamine is the substrate; GTP has no effect on the reaction when ammonia is the substrate. The allosteric effector GTP functions by stabilizing the protein conformation that binds the tetrahedral intermediate(s) formed during glutamine hydrolysis. Inhibited by the product CTP, via allosteric rather than competitive inhibition.
  Evidence for the pathway: by sequence model

Pathway: CTP biosynthesis via de novo pathway (pyrimidine metabolism) in Salmonella gallinarum (strain 287/91 / NCTC 13346).
